Cell wall biogenesis in Bacillus anthracis (strain A0248)

Class: Cell wall biogenesis

Member: Polyisoprenyl-teichoic acid--peptidoglycan teichoic acid transferase TagU, gene tagU (BAA_5533), UniProt C3P1B4, EC 2.7.8.-
  Location: Cell membrane; Single-pass type II membrane protein
  Function: May catalyze the final step in cell wall teichoic acid biosynthesis, the transfer of the anionic cell wall polymers (APs) from their lipid-linked precursor to the cell wall peptidoglycan (PG).
  Evidence for the pathway: by sequence model
